sulfite oxidation IV

Organism: Homo sapiens
Source: HumanCyc (Pathway Commons 12) PWY-5326

Sulfite is generated endogenously by the metabolism of sulfur-containing amino acids such as methionine and cysteine. In addition, sulfite is formed from sulfur dioxide, an environmental pollutant, and is provided exogenously, either as a constituent of certain fruits, or as a preservative in dried fruits, vegetables and wine (PMID 8586770). Sulfite oxidase (EC 1.8.3.1) is a metallohemoprotein with molybdenum and protoheme as prosthetic groups mainly found in eukaryotes. The enzyme is located in the mitochondrial intermembrane space, and is active mostly in the liver, where it catalyzes the oxidation of sulfite to sulfate. This oxidation is the terminal reaction in the oxidative degradation of the sulfur-containing amino acids cysteine and methionine (see pwy-5328). The enzyme has been isolated from different sources and exists as a homodimer of molecular weight in the range 101-110 kDa. Each subunit can be proteolytically cleaved into two domains (PMID 14956), the smaller of which contains a b5 cytochrome, while the larger harbors a molybdenum cofactor (PMID 9242907). Sulfite oxidase deficiency is a lethal genetic disease that results from defects either in the genes encoding proteins involved in molybdenum cofactor biosynthesis or in the sulfite oxidase gene itself (PMID 16048997). In vertebrates the role of sulfite oxidation lays in the detoxification of sulfite derived from the decomposition of sulfur-containing amino acids. Sulfite oxidase (SO) is found in the mitochondria. It has been demonstrated that the reaction catalyzed by sulfite oxidase involves the conversion of molecular oxygen into hydrogen peroxide.
Evidence (PubMed): 956383, 16407262, 11598126, 16307306, 15653809

Steps:

Reaction 1: sulfite + oxygen + H2O → hydrogen peroxide + sulfate
Equation: O2 + sulfite + H2O => hydrogen peroxide + sulfate
Compartment: cytosol
Catalysed by: Sulfite oxidase, mitochondrial (SUOX) [mitochondrion] | sulfite oxidase with cofactor heme, Mo2+, heme d (EC 1.8.3.1)
Where:
  sulfite oxidase = complex of 2 Sulfite oxidase, mitochondrial (SUOX)
  Mo2+ = molybdenum atom
  heme d = heme d cis-diol
Evidence (PubMed): 956383

Genes (1): SUOX